Organism: Homo sapiens

Regulation collected from pathway and interaction resources:
1. Binding partners, no direction known: CCNH [HuRI, IntAct; PMID 25416956, 31515488, 32296183]; CEP126 [HPRD, SPIKE; PMID 16169070, 17145710]; EIF5 [HuRI, IntAct; PMID 25416956, 32296183]; MBD6 [HPRD, SPIKE; PMID 16169070, 16713569]; PTN [HPRD, SPIKE; PMID 16169070, 16713569]; RABAC1 [HPRD, HuRI, IntAct, SPIKE; PMID 16189514, 25416956, 32296183]

Intercellular roles and location: intracellular

Target: DUSP12
Identifier: Q9UNI6
Protein name: Dual specificity protein phosphatase 12